Reaction: H2O + CENTA <-> Substituted beta-amino acid (SABIO-RK)

Enterobacter cloacae: beta-lactamase (EC 3.5.2.6).
  CENTA + H2O => Substituted beta-amino acid; rate law Competitive inhibition; pH 7.5, 25 °C; concentration(2,3-Dihydroxynaphthalene-1,4-dione) 0 to 0.0002 M, Ki(Vanadate-2,3-Dihydroxynaphthalene-1,4-dione complex) 6.5e-07 ± 1.3e-07 M, Km(CENTA) 6.2e-06 M, concentration(Vanadate) 0.0001 M
Enterobacter cloacae: beta-lactamase (EC 3.5.2.6), ampC (P05364). Source: Inhibition of serine beta-lactamases by vanadate-catechol complexes (PMID 18702503).
  H2O + CENTA => Substituted beta-amino acid; inhibited by Vanadate-Catechol complex; rate law Mixed noncompetitive inhibition; pH 7.5, 25 °C; concentration(Catechol) 0 to 0.0001 M, kinact 0.000176, concentration(Vanadate) 0.0001 M, Ki(Vanadate-Catechol complex) 3.7e-06 ± 4e-07 M, Ki(Vanadate-Catechol complex) 0.00023 ± 0.00012 M
  CENTA + H2O => Substituted beta-amino acid; inhibited by Vanadate-Catechol complex; rate law Competitive inhibition; pH 6.5, 25 °C; concentration(Catechol) 0 to 0.0002 M, Km(CENTA) 6.2e-06 M, Ki(Catechol) 5.1e-06 ± 3.9e-07 M, concentration(Vanadate) 0.0001 M
  CENTA + H2O => Substituted beta-amino acid; inhibited by Vanadate-Catechol complex; rate law Competitive inhibition; pH 8.5, 25 °C; concentration(Catechol) 0 to 0.0002 M, Ki(Catechol) 7.4e-06 ± 8e-07 M, Km(CENTA) 6.2e-06 M, concentration(Vanadate) 0.0001 M
  H2O + CENTA => Substituted beta-amino acid; inhibited by Vanadate-Catechol complex; rate law Competitive inhibition; pH 7.5, 25 °C; concentration(Vanadate) 0.0001 M, Km(CENTA) 6.2e-06 M, concentration(Catechol) 0 to 0.0002 M, Ki(Catechol) 2.7e-06 ± 3e-07 M
  H2O + CENTA => Substituted beta-amino acid; inhibited by Vanadate-Naphthalene-2,3-diol complex; rate law Competitive inhibition; pH 7.5, 25 °C; Ki(Vanadate-Naphthalene-2,3-diol complex) 5.8e-07 ± 4e-08 M, concentration(Naphthalene-2,3-diol) 0 to 0.0002 M, concentration(Vanadate) 0.0001 M, Km(CENTA) 6.2e-06 M
  CENTA + H2O => Substituted beta-amino acid; inhibited by Vanadate-Naphthalene-1,2-diol complex; rate law Competitive inhibition; pH 7.5, 25 °C; Km(CENTA) 6.2e-06 M, concentration(Naphthalene-1,2-diol) 0 to 0.0002 M, Ki(Vanadate-Naphthalene-1,2-diol complex) 8.6e-07 ± 8e-08 M, concentration(Vanadate) 0.0001 M
  H2O + CENTA => Substituted beta-amino acid; inhibited by Vanadate-3-Phenylcatechol complex; rate law Competitive inhibition; pH 7.5, 25 °C; concentration(Vanadate) 0.0001 M, Ki(Vanadate-3-Phenylcatechol complex) 4.3e-07 ± 3e-08 M, Km(CENTA) 6.2e-06 M, concentration(Biphenyl-2,3-diol) 0 to 0.0002 M
  H2O + CENTA => Substituted beta-amino acid; inhibited by Vanadate-Biphenyl-3,4-diol complex; rate law Competitive inhibition; pH 7.5, 25 °C; concentration(Vanadate) 0.0001 M, concentration(Biphenyl-3,4-diol) 0 to 0.0002 M, Km(CENTA) 6.2e-06 M, Ki(Vanadate-Biphenyl-3,4-diol complex) 9e-07 ± 2e-07 M
  CENTA + H2O => Substituted beta-amino acid; inhibited by Vanadate-3,4-Dihydroxybenzoate complex; rate law Competitive inhibition; pH 7.5, 25 °C; Km(CENTA) 6.2e-06 M, concentration(3,4-Dihydroxybenzoate) 0 to 0.0002 M, concentration(Vanadate) 0.0001 M, Ki(Vanadate-3,4-Dihydroxybenzoate complex) 5.7e-06 ± 1.2e-06 M
  CENTA + H2O => Substituted beta-amino acid; inhibited by Vanadate-3,4,5,6-Tetrafluorobenzene-1,2-diol complex; rate law Competitive inhibition; pH 7.5, 25 °C; Ki(Vanadate-3,4,5,6-Tetrafluorobenzene-1,2-diol complex) 1.9e-06 ± 5e-07 M, concentration(Vanadate) 0.0001 M, concentration(3,4,5,6-Tetrafluorobenzene-1,2-diol) 0 to 0.0002 M, Km(CENTA) 6.2e-06 M
  H2O + CENTA => Substituted beta-amino acid; inhibited by Vanadate-4-Nitrobenzene-1,2-diol complex; rate law Competitive inhibition; pH 7.5, 25 °C; Ki(Vanadate-4-Nitrobenzene-1,2-diol complex) 5.1e-07 ± 8e-08 M, concentration(4-Nitrobenzene-1,2-diol) 0 to 0.0002 M, concentration(Vanadate) 0.0001 M, Km(CENTA) 6.2e-06 M
  H2O + CENTA => Substituted beta-amino acid; inhibited by Vanadate-2-(3,4-Dihydroxyphenyl)acetate complex; rate law Competitive inhibition; pH 7.5, 25 °C; concentration(Vanadate) 0.0001 M, Ki(Vanadate-2-(3,4-Dihydroxyphenyl)acetate complex) 4.2e-06 ± 9e-07 M, Km(CENTA) 6.2e-06 M, concentration(2-(3,4-Dihydroxyphenyl)acetate) 0 to 0.0002 M
  H2O + CENTA => Substituted beta-amino acid; inhibited by Vanadate-(3,4-Dihydroxyphenyl)methanaminium complex; rate law Competitive inhibition; pH 7.5, 25 °C; Km(CENTA) 6.2e-06 M, concentration(Vanadate) 0.0001 M, Ki(Vanadate-(3,4-Dihydroxyphenyl)methanaminium complex) 1.09e-05 ± 5e-07 M, concentration((3,4-Dihydroxyphenyl)methanaminium) 0 to 0.0002 M
  CENTA + H2O => Substituted beta-amino acid; inhibited by Vanadate-2,3,5,6-Tetrahydroxycyclohexa-2,5-diene-1,4-dione complex; rate law Competitive inhibition; pH 7.5, 25 °C; Km(CENTA) 6.2e-06 M, Ki(Vanadate-2,3,5,6-Tetrahydroxycyclohexa-2,5-diene-1,4-dione complex) 1e-05 ± 1e-06 M, concentration(Vanadate) 0.0001 M, concentration(2,3,5,6-Tetrahydroxycyclohexa-2,5-diene-1,4-dione) 0 to 0.0002 M
  H2O + CENTA => Substituted beta-amino acid; inhibited by Vanadate-2-Methoxyphenol complex; rate law Competitive inhibition; pH 7.5, 25 °C; Ki(Vanadate-2-Methoxyphenol complex) 5e-05 ± 2e-05 M, Km(CENTA) 6.2e-06 M, concentration(Vanadate) 0.0001 M, concentration(Guaiacol) 0 to 0.0002 M
  CENTA + H2O => Substituted beta-amino acid; inhibited by Vanadate-Phenol complex; rate law Competitive inhibition; pH 7.5, 25 °C; Ki(Vanadate-Phenol complex) 0.00022 ± 4e-05 M, Km(CENTA) 6.2e-06 M, concentration(Vanadate) 0.0001 M, concentration(Phenol) 0 to 0.0002 M
  CENTA + H2O => Substituted beta-amino acid; inhibited by Vanadate-Catechol complex; rate law Mixed noncompetitive inhibition; pH 7.5, 25 °C; concentration(CENTA) 3e-05 to 0.0001 M, Ki(Vanadate-Catechol complex) 5.1e-07 to 5.3e-07 ± 6e-08 M, concentration(Catechol) 0 to 0.0001 M, concentration(Vanadate) 0.0001 M
  H2O + CENTA => Substituted beta-amino acid; inhibited by Vanadate-Naphthalene-2,3-diol complex; rate law Mixed noncompetitive inhibition; pH 7.5, 25 °C; concentration(CENTA) 3e-05 to 0.0001 M, concentration(Vanadate) 0.0001 M, concentration(Vanadate-Naphthalene-2,3-diol complex) 0 to 0.0001 M, Ki(Vanadate-Naphthalene-2,3-diol complex) 1.2e-07 to 1.5e-07 ± 6e-08 M
Escherichia coli: beta-lactamase (EC 3.5.2.6).
  H2O + CENTA => Substituted beta-amino acid; rate law Competitive inhibition; pH 7.5, 25 °C; concentration(Vanadate) 0 to 0.0006 M, concentration(4-Nitrobenzene-1,2-diol) 0.0005 M, Km(CENTA) 6.2e-06 M, Ki(Vanadate-4-Nitrobenzene-1,2-diol complex) 0.00016 ± 2e-05 M
Escherichia coli: beta-lactamase (EC 3.5.2.6), bla (Q9S169). Source: Inhibition of serine beta-lactamases by vanadate-catechol complexes (PMID 18702503).
  H2O + CENTA => Substituted beta-amino acid; inhibited by Vanadate-Pyrocatechol complex; rate law Competitive inhibition; pH 7.5, 25 °C; concentration(Catechol) 0.0005 M, concentration(Vanadate) 0 to 0.0006 M, Ki(Vanadate-Pyrocatechol complex) 6.2e-05 ± 2e-06 M, Km(CENTA) 6.2e-06 M
  H2O + CENTA => Substituted beta-amino acid; inhibited by Vanadate-Naphthalene-2,3-diol complex; rate law Competitive inhibition; pH 7.5, 25 °C; Km(CENTA) 6.2e-06 M, concentration(Naphthalene-2,3-diol) 0.0005 M, Ki(Vanadate-Naphthalene-2,3-diol complex) 7.7e-05 ± 1.3e-05 M, concentration(Vanadate) 0 to 0.0006 M
  CENTA + H2O => Substituted beta-amino acid; inhibited by Vanadate-3-Phenylcatechol complex; rate law Competitive inhibition; pH 7.5, 25 °C; concentration(Biphenyl-2,3-diol) 0.0005 M, Ki(Vanadate-3-Phenylcatechol complex) 2.3e-05 ± 4e-06 M, concentration(Vanadate) 0 to 0.0006 M, Km(CENTA) 6.2e-06 M
  H2O + CENTA => Substituted beta-amino acid; inhibited by Vanadate-Biphenyl-3,4-diol complex; rate law Competitive inhibition; pH 7.5, 25 °C; concentration(Vanadate) 0 to 0.0006 M, Ki(Vanadate-Biphenyl-3,4-diol complex) 3e-05 ± 5e-06 M, Km(CENTA) 6.2e-06 M, concentration(Biphenyl-3,4-diol) 0.0005 M
  H2O + CENTA => Substituted beta-amino acid; inhibited by Vanadate-3,4-Dihydroxybenzoate complex; rate law Competitive inhibition; pH 7.5, 25 °C; concentration(3,4-Dihydroxybenzoate) 0.0005 M, Ki(Vanadate-3,4-Dihydroxybenzoate complex) 0.0002 ± 2e-05 M, Km(CENTA) 6.2e-06 M, concentration(Vanadate) 0 to 0.0006 M
  CENTA + H2O => Substituted beta-amino acid; inhibited by Vanadate-2-(3,4-Dihydroxyphenyl)acetate complex; rate law Competitive inhibition; pH 7.5, 25 °C; concentration(2-(3,4-Dihydroxyphenyl)acetate) 0.0005 M, concentration(Vanadate) 0 to 0.0006 M, Ki(Vanadate-2-(3,4-Dihydroxyphenyl)acetate complex) 0.00014 ± 1e-05 M, Km(CENTA) 6.2e-06 M
  CENTA + H2O => Substituted beta-amino acid; inhibited by Vanadate-(3,4-Dihydroxyphenyl)methanaminium complex; rate law Competitive inhibition; pH 7.5, 25 °C; Ki(Vanadate-(3,4-Dihydroxyphenyl)methanaminium complex) 4.5e-05 ± 1.1e-05 M, Km(CENTA) 6.2e-06 M, concentration(Vanadate) 0 to 0.0006 M, concentration((3,4-Dihydroxyphenyl)methanaminium) 0.0005 M
  CENTA + H2O => Substituted beta-amino acid; inhibited by Vanadate-Pyrocatechol complex; rate law Competitive inhibition; pH 7.5, 25 °C; Km(CENTA) 6.2e-06 M, concentration(Catechol) 0.0005 M, Ki(Vanadate-Pyrocatechol complex) 1.5e-06 ± 1e-07 M, concentration(Vanadate) 0 to 0.0006 M
  H2O + CENTA => Substituted beta-amino acid; inhibited by Vanadate-Naphthalene-2,3-diol complex; rate law Competitive inhibition; pH 7.5, 25 °C; concentration(Vanadate) 0 to 0.0006 M, concentration(Naphthalene-2,3-diol) 0.001 M, Ki(Vanadate-Naphthalene-2,3-diol complex) 1.6e-05 ± 3e-06 M, Km(CENTA) 6.2e-06 M
  H2O + CENTA => Substituted beta-amino acid; inhibited by Vanadate-3-Phenylcatechol complex; rate law Competitive inhibition; pH 7.5, 25 °C; concentration(Biphenyl-2,3-diol) 0.0001 M, concentration(Vanadate) 0 to 0.0006 M, Ki(Vanadate-3-Phenylcatechol complex) 3e-06 ± 7e-07 M, Km(CENTA) 6.2e-06 M
  H2O + CENTA => Substituted beta-amino acid; inhibited by Vanadate-Biphenyl-3,4-diol complex; rate law Competitive inhibition; pH 7.5, 25 °C; Ki(Vanadate-Biphenyl-3,4-diol complex) 1.1e-06 ± 3e-07 M, concentration(Biphenyl-3,4-diol) 0.5 M, Km(CENTA) 6.2e-06 M, concentration(Vanadate) 0 to 0.0006 M
Mycobacterium tuberculosis: beta-lactamase (EC 3.5.2.6), blaC (P9WKD3). Source: Irreversible inhibition of the Mycobacterium tuberculosis beta-lactamase by clavulanate (PMID 17915954).
  H2O + CENTA => Substituted beta-amino acid; rate law Michaelis-Menten; recombinant; concentration(unknown compound) 1.7e-09 to 3e-07 M, kcat 29.5 ± 3.167 s^-1, kcat/Km(CENTA) 1.517e+05 ± 2.167e+04 M^-1 s^-1, Km(CENTA) 0.000195 ± 1.9e-05 M